SynGO synapse annotation of Map2k1
GO-CAM causal activity model. Organism: Rattus norvegicus.
Rationale: Authors use rat hippocampal slices to investigate the molecular signaling underlying postsynaptic plasticity. They performed electrophysiological recordings in the CA1 hippocampal region and found that overexpression of a constitutively active form of Ras, as well as CaMKII, leaded to a potentiation of the AMPAR-mediated transmission. In both cases, application of the MEK blocker PD98059, prevented the effect. By using electrophysiologically tagged receptors, authors showed that such potentiation is due to the delivery of AMPA receptors to synapses, which was prevented by the MEK inhibitor. Finally, authors showed that activation of Ras is required for LTP induction, a process that was also prevented by the use of the MEK inhibitor. Altogether the data suggests the involvement of MEK in AMPAR delivery required for LTP induction. 17/11/2017 Pim - I have trouble to understand the precise site of action that the authors claim for MEK. They measure the amount of AMPARs in the PSD after LTP induction which would justify the term 'regulation of neurotransmitter receptor localization to postsynaptic specialization membrane (GO:0098696)'. However, this term is implemented for proteins that are shown to regulate the anchoring of NTRs. The increased number of AMPARs described in this paper may very well be the increased insertion of the receptors into the plasma membrane (more NTRs) and unchanged anchoring properties of the PSD. I propose to annotate to the more high-level term. - Final judgement: the term 'regulation of neurotransmitter receptor localization to postsynaptic specialization membrane (GO:0098696)' is no longer reserved for representing modified clustering properties of the PSD (https://github.com/geneontology/synapse/issues/95). This term was selected for these data.. Experimental description: There is not specific information in the M&M section or text, but in the M&M - Electrophysiology section it is written "Constructs were expressed in CA1 neurons in rat hippocampal slices".
Gene products: Map2k1

Annotated activities:
1. activity of Map2k1 [PMID 12202034]
   part of: regulation of neurotransmitter receptor localization to postsynaptic specialization membrane (occurs in glutamatergic synapse (part of hippocampal formation)) [PMID 12202034]